Reaction: H2O + Deoxythymidine 3'-phosphate <-> Phosphate + Thymidine (SABIO-RK)

Bacteriophage T4: deoxynucleotide 3'-phosphatase (EC 3.1.3.34), pseT (P06855). Source: Isolation and characterization of two mutant forms of T4 polynucleotide kinase (PMID 6288679).
  - H2O + Deoxythymidine 3'-phosphate => Phosphate + Thymidine; rate law Michaelis-Menten; recombinant; pH 5.3, 37 °C; concentration(Deoxythymidine 3'-phosphate) 0.0005 to 0.02 M, concentration(unknown compound) 0.0004 mg/ml, Vmax 0.0006917 mol s^-1 g^-1, Km(Deoxythymidine 3'-phosphate) 0.0033 M
  - Deoxythymidine 3'-phosphate + H2O => Thymidine + Phosphate
Rattus norvegicus: nucleotidase (EC 3.1.3.31). Source: A new nucleotidase of rat liver with activity toward 3'-and 5'-nucleotides (PMID 4326159).
  - H2O + Deoxythymidine 3'-phosphate => Thymidine + Phosphate; tissue liver; activated by Mg2+; rate law Michaelis-Menten; pH 6.1, 37 °C; concentration(Mg2+) 0.02 M, Km(Deoxythymidine 3'-phosphate) 0.00016 M, concentration(unknown compound) 0.0004 mg/ml, Vmax 0.0001667 mol s^-1 g^-1